# Zdhhc1, zinc finger, DHHC domain containing 1 (Mus musculus)

Lipid-related gene in the LIPID MAPS Proteome Database (LMP000887). Gene ID 70796. UniProt Q8R0N9.

Synonyms: 4432412D04Rik
Alternate names: probable palmitoyltransferase ZDHHC1; DHHC-1; zinc finger DHHC domain-containing protein 1
Map Location: 8 D3 8
EC Number: 2.3.1.225
Catalytic Activity: Palmitoyl-CoA + [protein]-L-cysteine = [protein]-S-palmitoyl-L-cysteine + CoA.
Similarity: Belongs to the DHHC palmitoyltransferase family. {ECO:0000305}.
Similarity: Contains 1 DHHC-type zinc finger. {ECO:0000255 PROSITE-ProRule:PRU00067}.
Subcellular Location: Membrane {ECO:0000305}; Multi-pass membrane protein {ECO:0000305}.
Tissue Specificity: Expressed at high levels in fetal lung and heart. Expressed at lower levels in fetal liver and brain. Also detected in adult islet cells of pancreas, Leydig cells of testis, retina and molecular layer of cerebellum. {ECO:0000269 PubMed:10395086}.
GO function: palmitoyltransferase activity (IDA); protein-cysteine S-palmitoyltransferase activity (IEA); zinc ion binding (IEA)
GO process: protein palmitoylation (IDA)
GO component: endoplasmic reticulum (IEA); extracellular vesicular exosome (IEA); integral component of membrane (IEA)
Domains: Zinc finger, DHHC-type, palmitoyltransferase